Automatic matches of the figure's words to Homo sapiens gene names (unchecked): BDNF, GAB1, PTEN, MTOR

Caption: Schematic representation of the signaling pathways involved in calpain-mediated regulation of dendritic protein synthesis induced by BDNF. Activation of TrkB receptor by BDNF results in PI3K activation and subsequent phosphorylation of Akt, leading to hamartin/tuberin complex dissociation and degradation by the proteosome (including calpain-1 and calpain-2). This in turn relieves mTOR inhibition and stimulates dendritic protein synthesis. In parallel, BDNF receptor activation results in ERK-mediated phosphorylation/activation of calpain-2, which cleaves PTEN and thus further stimulates the PI3K–Akt–mTOR pathway.
Paper: Calpain-2-Mediated PTEN Degradation Contributes to BDNF-Induced Stimulation of Dendritic Protein Synthesis. Victor Briz, et al. J Neurosci. 2013 Mar 6;33(10):4317-4328. PMC3657575, F10
Pathway figure: The signaling pathways involved in calpain-mediated regulation of dendritic protein synthesis induced by BDNF
